Organism: Vibrio campbellii (strain ATCC BAA-1116)

Regulator: HTH-type transcriptional repressor PurR, gene purR (VIBHAR_01581), UniProt A7N1L2
  Function: Is the main repressor of the genes involved in the de novo synthesis of purine nucleotides, regulating purB, purC, purEK, purF, purHD, purL, purMN and guaBA expression. PurR is allosterically activated to bind its cognate DNA by binding the purine corepressors, hypoxanthine or guanine, thereby effecting transcription repression.

Pathway: purine nucleotide biosynthesis (purine metabolism) in Vibrio campbellii (strain ATCC BAA-1116).
